References for The Cyclic oligonucleotide-based Antiphage Signaling System (CBASS) Family (TC 1.B.162)

Duncan-Lowey, B., N.K. McNamara-Bordewick, N. Tal, R. Sorek, and P.J. Kranzusch. (2021). Effector-mediated membrane disruption controls cell death in CBASS antiphage defense. Mol. Cell 81: 5039-5051.e5.